RASGRP2 (Homo sapiens): relations recorded in PhosphoSitePlus

RASGRP2 has its phosphorylation controlled by PRKACA [PMID 23611601, 23628362, 23749302, 27251275].